Organism: Brucella melitensis biotype 1 (strain ATCC 23456 / CCUG 17765 / NCTC 10094 / 16M)

Member: Bifunctional protein FolD, gene folD (BMEII0510), UniProt Q8YCL8, EC 1.5.1.5, 3.5.4.9
  (6R)-5,10-methylene-5,6,7,8-tetrahydrofolate + NADP(+) = (6R)-5,10-methenyltetrahydrofolate + NADPH [RHEA:22812]
  (6R)-5,10-methenyltetrahydrofolate + H2O = (6R)-10-formyltetrahydrofolate + H(+) [RHEA:23700]
  Evidence for the pathway: by sequence model
Member: Serine hydroxymethyltransferase, gene glyA (BMEI1192/BMEI1191), UniProt Q8YGG7, EC 2.1.2.1
  (6R)-5,10-methylene-5,6,7,8-tetrahydrofolate + glycine + H2O = (6S)-5,6,7,8-tetrahydrofolate + L-serine [RHEA:15481]
  Cofactors: pyridoxal 5'-phosphate
  Location: Cytoplasm
  Evidence for the pathway: by sequence model

Pathway: tetrahydrofolate interconversion (one-carbon metabolism) in Brucella melitensis biotype 1 (strain ATCC 23456 / CCUG 17765 / NCTC 10094 / 16M).
